Particulate Matter (part 8 of 12)
Rattus norvegicus, Comparative Toxicogenomics Database, MeSH D052638

- [Oxygen deficiency co-treated with Blood Glucose deficiency co-treated with Particulate Matter] results in increased expression of PIRB mRNA (PMID 33729688)
- [dan-shen root extract co-treated with Andrographis paniculata extract] inhibits the reaction [[Oxygen deficiency co-treated with Blood Glucose deficiency co-treated with Particulate Matter] results in decreased expression of PIRT mRNA] (PMID 33729688)
- [Oxygen deficiency co-treated with Blood Glucose deficiency co-treated with Particulate Matter] results in decreased expression of PIRT mRNA (PMID 33729688)
- [Air Pollutants results in increased abundance of Particulate Matter] which affects the expression of PKM mRNA (PMID 30807911)
- [Air Pollutants results in increased abundance of Particulate Matter] which affects the expression of PKM protein (PMID 30807911)
- [Air Pollutants results in increased abundance of Particulate Matter] which results in decreased expression of PLAT mRNA (PMID 25119738)
- [Oxygen deficiency co-treated with Blood Glucose deficiency co-treated with Particulate Matter] results in increased expression of PLAU mRNA (PMID 33729688)
- [Oxygen deficiency co-treated with Blood Glucose deficiency co-treated with Particulate Matter] results in increased expression of PLAUR mRNA (PMID 33729688)
- RGS2 protein inhibits the reaction [Particulate Matter results in increased expression of PLCB1 protein] (PMID 38777097)
- [Air Pollutants results in increased abundance of Particulate Matter] which results in decreased expression of PLEKHA6 mRNA (PMID 28106813)
- [Air Pollutants results in increased abundance of Particulate Matter] which results in increased expression of PLEKHB1 mRNA (PMID 33194559)
- [dan-shen root extract co-treated with Andrographis paniculata extract] inhibits the reaction [[Oxygen deficiency co-treated with Blood Glucose deficiency co-treated with Particulate Matter] results in decreased expression of PLK1 mRNA] (PMID 33729688)
- [Oxygen deficiency co-treated with Blood Glucose deficiency co-treated with Particulate Matter] results in decreased expression of PLK1 mRNA (PMID 33729688)
- [Oxygen deficiency co-treated with Blood Glucose deficiency co-treated with Particulate Matter] results in increased expression of PLK3 mRNA (PMID 33729688)
- [Oxygen deficiency co-treated with Blood Glucose deficiency co-treated with Particulate Matter] results in increased expression of PLVAP mRNA (PMID 33729688)
- [Oxygen deficiency co-treated with Blood Glucose deficiency co-treated with Particulate Matter] results in increased expression of PMAIP1 mRNA (PMID 33729688)
- [Air Pollutants results in increased abundance of Particulate Matter] which results in increased expression of PMEL mRNA (PMID 28106813)
- [Oxygen deficiency co-treated with Blood Glucose deficiency co-treated with Particulate Matter] results in increased expression of PMEPA1 mRNA (PMID 33729688)
- [dan-shen root extract co-treated with Andrographis paniculata extract] inhibits the reaction [[Oxygen deficiency co-treated with Blood Glucose deficiency co-treated with Particulate Matter] results in decreased expression of PML mRNA] (PMID 33729688)
- [Oxygen deficiency co-treated with Blood Glucose deficiency co-treated with Particulate Matter] results in decreased expression of PML mRNA (PMID 33729688)
- [Oxygen deficiency co-treated with Blood Glucose deficiency co-treated with Particulate Matter] results in increased expression of POLR1G mRNA (PMID 33729688)
- [Oxygen deficiency co-treated with Blood Glucose deficiency co-treated with Particulate Matter] results in increased expression of POLR3G mRNA (PMID 33729688)
- [Air Pollutants results in increased abundance of Particulate Matter] which results in increased expression of PON1 mRNA (PMID 28106813)
- [Oxygen deficiency co-treated with Blood Glucose deficiency co-treated with Particulate Matter] results in increased expression of PPAN mRNA (PMID 33729688)
- Particulate Matter results in increased expression of and results in increased activity of PPARA protein (PMID 26419227)
- 2-chloro-5-nitrobenzanilide promotes the reaction [Particulate Matter results in decreased expression of PPARG protein] (PMID 24192212)
- [Cholecalciferol co-treated with Dietary Fats co-treated with Particulate Matter] results in increased expression of PPARG mRNA (PMID 36603807)
- hydroxysafflor yellow A inhibits the reaction [2-chloro-5-nitrobenzanilide promotes the reaction [Particulate Matter results in decreased expression of PPARG protein]] (PMID 24192212)
- hydroxysafflor yellow A inhibits the reaction [Particulate Matter results in decreased expression of PPARG protein] (PMID 24192212)
- [Particulate Matter co-treated with Fructose] results in decreased expression of PPARGC1A mRNA (PMID 23968387)
- [Particulate Matter co-treated with Ozone co-treated with Fructose] results in decreased expression of PPARGC1A mRNA (PMID 23968387)
- [Vehicle Emissions results in increased abundance of Particulate Matter] which results in increased expression of PPARGC1B mRNA (PMID 24536021)
- [Oxygen deficiency co-treated with Blood Glucose deficiency co-treated with Particulate Matter] results in decreased expression of PPL mRNA (PMID 33729688)
- [Oxygen deficiency co-treated with Blood Glucose deficiency co-treated with Particulate Matter] results in decreased expression of PPP1R3A mRNA (PMID 33729688)
- [Oxygen deficiency co-treated with Blood Glucose deficiency co-treated with Particulate Matter] results in decreased expression of PPP2R3A mRNA (PMID 33729688)
- [Oxygen deficiency co-treated with Blood Glucose deficiency co-treated with Particulate Matter] results in increased expression of PRAM1 mRNA (PMID 33729688)
- [dorsomorphin co-treated with [Air Pollutants results in increased abundance of Particulate Matter]] results in decreased expression of PRDX5 protein (PMID 29753072)
- [Oxygen deficiency co-treated with Blood Glucose deficiency co-treated with Particulate Matter] results in increased expression of PRELID3B mRNA (PMID 33729688)
- [Oxygen deficiency co-treated with Blood Glucose deficiency co-treated with Particulate Matter] results in increased expression of PRG4 mRNA (PMID 33729688)
- 2-chloro-5-nitrobenzanilide promotes the reaction [Particulate Matter results in decreased activity of PRKACA protein] (PMID 24192212)
- hydroxysafflor yellow A inhibits the reaction [2-chloro-5-nitrobenzanilide promotes the reaction [Particulate Matter results in decreased activity of PRKACA protein]] (PMID 24192212)
- hydroxysafflor yellow A inhibits the reaction [Particulate Matter results in decreased activity of PRKACA protein] (PMID 24192212)
- [Oxygen deficiency co-treated with Blood Glucose deficiency co-treated with Particulate Matter] results in decreased expression of PRKCE mRNA (PMID 33729688)
- [Particulate Matter co-treated with Rotenone] results in decreased expression of PRKN protein (PMID 33823232)
- Sirolimus inhibits the reaction [[Particulate Matter co-treated with Rotenone] results in decreased expression of PRKN protein] (PMID 33823232)
- [[Vehicle Emissions results in increased abundance of Air Pollutants] which results in increased abundance of Particulate Matter] which results in decreased expression of PRL protein (PMID 35867597)
- [Air Pollutants results in increased abundance of Particulate Matter] which results in increased expression of PRL2A1 mRNA (PMID 28106813)
- [Air Pollutants results in increased abundance of Particulate Matter] which affects the expression of PRL3B1 mRNA (PMID 28106813)
- [Air Pollutants results in increased abundance of Particulate Matter] which affects the expression of PRL3D4 mRNA (PMID 28106813)
- [Air Pollutants results in increased abundance of Particulate Matter] which affects the expression of PRL4A1 mRNA (PMID 28106813)
- [Air Pollutants results in increased abundance of Particulate Matter] which results in increased expression of PRL8A2 mRNA (PMID 28106813)
- [Air Pollutants results in increased abundance of Particulate Matter] which results in decreased expression of PRL8A3 mRNA (PMID 28106813)
- [Air Pollutants results in increased abundance of Particulate Matter] which affects the expression of PRL8A4 mRNA (PMID 28106813)
- [Air Pollutants results in increased abundance of Particulate Matter] which affects the expression of PRL8A5 mRNA (PMID 28106813)
- [Air Pollutants results in increased abundance of Particulate Matter] which results in increased expression of PRL8A7 mRNA (PMID 28106813)
- [Air Pollutants results in increased abundance of Particulate Matter] which affects the expression of PRL8A9 mRNA (PMID 28106813)
- [Oxygen deficiency co-treated with Blood Glucose deficiency co-treated with Particulate Matter] results in increased expression of PRND mRNA (PMID 33729688)
- [Oxygen deficiency co-treated with Blood Glucose deficiency co-treated with Particulate Matter] results in increased expression of PROCR mRNA (PMID 33729688)
- [Air Pollutants results in increased abundance of Particulate Matter] which results in decreased expression of PROK2 mRNA (PMID 33194559)
- [Air Pollutants results in increased abundance of Particulate Matter] which results in decreased expression of PRR14L mRNA (PMID 28106813)
- [Oxygen deficiency co-treated with Blood Glucose deficiency co-treated with Particulate Matter] results in increased expression of PRR5L mRNA (PMID 33729688)
- [Air Pollutants results in increased abundance of Particulate Matter] which results in decreased expression of PRSS35 mRNA (PMID 28106813)
- [Air Pollutants results in increased abundance of Particulate Matter] which results in decreased expression of PSG29 mRNA (PMID 28106813)
- [Oxygen deficiency co-treated with Blood Glucose deficiency co-treated with Particulate Matter] results in decreased expression of PSMB8 mRNA (PMID 33729688)
- [Oxygen deficiency co-treated with Blood Glucose deficiency co-treated with Particulate Matter] results in increased expression of PSTPIP1 mRNA (PMID 33729688)
- [Air Pollutants results in increased abundance of Particulate Matter] which results in decreased expression of PSTPIP2 mRNA (PMID 28106813)
- [Oxygen deficiency co-treated with Blood Glucose deficiency co-treated with Particulate Matter] results in increased expression of PTGER2 mRNA (PMID 33729688)
- [Oxygen deficiency co-treated with Blood Glucose deficiency co-treated with Particulate Matter] results in increased expression of PTGES mRNA (PMID 33729688)
- [Oxygen deficiency co-treated with Blood Glucose deficiency co-treated with Particulate Matter] results in increased expression of PTGS2 mRNA (PMID 33729688)
- [Ozone co-treated with Particulate Matter] results in increased expression of PTGS2 mRNA (PMID 23805001)
- [Air Pollutants results in increased abundance of Particulate Matter] which results in increased expression of PTHLH mRNA (PMID 28106813)
- [Air Pollutants results in increased abundance of Particulate Matter] which results in increased expression of PTMA mRNA (PMID 28106813)
- [Oxygen deficiency co-treated with Blood Glucose deficiency co-treated with Particulate Matter] results in decreased expression of PTPN3 mRNA (PMID 33729688)
- [Oxygen deficiency co-treated with Blood Glucose deficiency co-treated with Particulate Matter] results in increased expression of PTPRC mRNA (PMID 33729688)
- [Oxygen deficiency co-treated with Blood Glucose deficiency co-treated with Particulate Matter] results in decreased expression of PTPRD mRNA (PMID 33729688)
- [Oxygen deficiency co-treated with Blood Glucose deficiency co-treated with Particulate Matter] results in increased expression of PTPRN mRNA (PMID 33729688)
- [Oxygen deficiency co-treated with Blood Glucose deficiency co-treated with Particulate Matter] results in increased expression of PUM3 mRNA (PMID 33729688)
- [Air Pollutants results in increased abundance of Particulate Matter] which results in decreased expression of PUSL1 mRNA (PMID 28106813)
- [Oxygen deficiency co-treated with Blood Glucose deficiency co-treated with Particulate Matter] results in increased expression of PVR mRNA (PMID 33729688)
- 2-(4-morpholinyl)-8-phenyl-4H-1-benzopyran-4-one inhibits the reaction [peiminine inhibits the reaction [Particulate Matter results in increased expression of PYCARD protein]] (PMID 36898572)
- [dan-shen root extract co-treated with Andrographis paniculata extract] inhibits the reaction [[Oxygen deficiency co-treated with Blood Glucose deficiency co-treated with Particulate Matter] results in increased expression of PYCARD mRNA] (PMID 33729688)
- [dan-shen root extract co-treated with Andrographis paniculata extract] inhibits the reaction [[Oxygen deficiency co-treated with Blood Glucose deficiency co-treated with Particulate Matter] results in increased expression of PYCARD protein] (PMID 33729688)
- Nigericin inhibits the reaction [peiminine inhibits the reaction [Particulate Matter results in increased expression of PYCARD protein]] (PMID 36898572)
- [Oxygen deficiency co-treated with Blood Glucose deficiency co-treated with Particulate Matter] results in increased expression of PYCARD mRNA (PMID 33729688)
- [Oxygen deficiency co-treated with Blood Glucose deficiency co-treated with Particulate Matter] results in increased expression of PYCARD protein (PMID 33729688)
- peiminine inhibits the reaction [Particulate Matter results in increased expression of PYCARD protein] (PMID 36898572)
- [Oxygen deficiency co-treated with Blood Glucose deficiency co-treated with Particulate Matter] results in increased expression of PYGL mRNA (PMID 33729688)
- [Oxygen deficiency co-treated with Blood Glucose deficiency co-treated with Particulate Matter] results in increased expression of RAB44 mRNA (PMID 33729688)
- [Air Pollutants results in increased abundance of Particulate Matter] which results in increased expression of RAC1 mRNA (PMID 29632393)
- [dan-shen root extract co-treated with Andrographis paniculata extract] inhibits the reaction [[Oxygen deficiency co-treated with Blood Glucose deficiency co-treated with Particulate Matter] results in decreased expression of RACGAP1 mRNA] (PMID 33729688)
- [Oxygen deficiency co-treated with Blood Glucose deficiency co-treated with Particulate Matter] results in decreased expression of RACGAP1 mRNA (PMID 33729688)
- [Air Pollutants results in increased abundance of [Particulate Matter co-treated with Ozone]] which affects the expression of RAD51 mRNA (PMID 36423397)
- [Air Pollutants results in increased abundance of [Particulate Matter co-treated with Ozone]] which results in increased methylation of RAD51 gene (PMID 36423397)
- [Oxygen deficiency co-treated with Blood Glucose deficiency co-treated with Particulate Matter] results in increased expression of RAI14 mRNA (PMID 33729688)
- [Oxygen deficiency co-treated with Blood Glucose deficiency co-treated with Particulate Matter] results in decreased expression of RARRES1 mRNA (PMID 33729688)
- [Oxygen deficiency co-treated with Blood Glucose deficiency co-treated with Particulate Matter] results in increased expression of RASAL3 mRNA (PMID 33729688)
- [Air Pollutants results in increased abundance of Particulate Matter] which results in decreased expression of RASD2 mRNA (PMID 28106813)
- [Air Pollutants results in increased abundance of Particulate Matter] which results in increased expression of RASGRF1 mRNA (PMID 33194559)
- [Oxygen deficiency co-treated with Blood Glucose deficiency co-treated with Particulate Matter] results in increased expression of RASGRP4 mRNA (PMID 33729688)
- [Oxygen deficiency co-treated with Blood Glucose deficiency co-treated with Particulate Matter] results in increased expression of RASSF5 mRNA (PMID 33729688)
- [Air Pollutants results in increased abundance of Particulate Matter] which results in increased expression of RATNP-3B mRNA (PMID 28106813)
- [Oxygen deficiency co-treated with Blood Glucose deficiency co-treated with Particulate Matter] results in decreased expression of RBFOX1 mRNA (PMID 33729688)
- [Oxygen deficiency co-treated with Blood Glucose deficiency co-treated with Particulate Matter] results in increased expression of RBM15B mRNA (PMID 33729688)
- [Air Pollutants results in increased abundance of Particulate Matter] which results in decreased expression of RBM20 mRNA (PMID 28106813)
- [Oxygen deficiency co-treated with Blood Glucose deficiency co-treated with Particulate Matter] results in increased expression of RBMXL1B mRNA (PMID 33729688)
- [Oxygen deficiency co-treated with Blood Glucose deficiency co-treated with Particulate Matter] results in increased expression of RCAN1 mRNA (PMID 33729688)
- [Oxygen deficiency co-treated with Blood Glucose deficiency co-treated with Particulate Matter] results in increased expression of RCL1 mRNA (PMID 33729688)
- [Ovalbumin affects the susceptibility to Particulate Matter] which results in increased expression of RCN3 mRNA (PMID 19176365)
- [Oxygen deficiency co-treated with Blood Glucose deficiency co-treated with Particulate Matter] results in increased expression of REG3G mRNA (PMID 33729688)
- Acetylcysteine inhibits the reaction [Particulate Matter results in increased expression of RELA protein] (PMID 35285579)
- Acetylcysteine inhibits the reaction [Particulate Matter results in increased expression of RELA protein modified form] (PMID 35285579)
- [Air Pollutants results in increased abundance of [Particulate Matter co-treated with Ozone]] which results in increased expression of RELA mRNA (PMID 36423397)
- [Air Pollutants results in increased abundance of Particulate Matter] which results in increased phosphorylation of RELA protein (PMID 29753072)
- dorsomorphin promotes the reaction [[Air Pollutants results in increased abundance of Particulate Matter] which results in increased phosphorylation of RELA protein] (PMID 29753072)
- Particulate Matter results in increased expression of and results in decreased activity of RELA protein (PMID 26419227)
- Quercetin inhibits the reaction [[Vehicle Emissions results in increased abundance of Particulate Matter] which results in increased expression of RELA protein] (PMID 34751495)
- undecan-2-one inhibits the reaction [Particulate Matter results in increased expression of RELA protein] (PMID 35285579)
- undecan-2-one inhibits the reaction [Particulate Matter results in increased expression of RELA protein modified form] (PMID 35285579)
- [Vehicle Emissions results in increased abundance of Particulate Matter] which results in increased expression of RELA protein (PMID 34751495)
- [Air Pollutants results in increased abundance of Particulate Matter] which results in increased expression of RETNLA mRNA (PMID 28106813)
- [Oxygen deficiency co-treated with Blood Glucose deficiency co-treated with Particulate Matter] results in increased expression of RETNLG mRNA (PMID 33729688)
- [Air Pollutants results in increased abundance of Particulate Matter] which results in increased expression of RFC4 mRNA (PMID 28106813)
- [dan-shen root extract co-treated with Andrographis paniculata extract] inhibits the reaction [[Oxygen deficiency co-treated with Blood Glucose deficiency co-treated with Particulate Matter] results in decreased expression of RGD1309362 mRNA] (PMID 33729688)
- [Oxygen deficiency co-treated with Blood Glucose deficiency co-treated with Particulate Matter] results in decreased expression of RGD1309362 mRNA (PMID 33729688)
- [Oxygen deficiency co-treated with Blood Glucose deficiency co-treated with Particulate Matter] results in increased expression of RGD1564480 mRNA (PMID 33729688)
- [Oxygen deficiency co-treated with Blood Glucose deficiency co-treated with Particulate Matter] results in increased expression of RGS14 mRNA (PMID 33729688)
- [Oxygen deficiency co-treated with Blood Glucose deficiency co-treated with Particulate Matter] results in increased expression of RGS16 mRNA (PMID 33729688)
- robinin inhibits the reaction [Particulate Matter results in decreased expression of RGS2 protein] (PMID 38777097)
- [Air Pollutants results in increased abundance of Particulate Matter] which results in increased expression of RGS4 mRNA (PMID 28106813)
- Particulate Matter results in increased expression of and results in increased activity of RHOA protein (PMID 18599801)
- [dan-shen root extract co-treated with Andrographis paniculata extract] inhibits the reaction [[Oxygen deficiency co-treated with Blood Glucose deficiency co-treated with Particulate Matter] results in decreased expression of RIGI mRNA] (PMID 33729688)
- [Oxygen deficiency co-treated with Blood Glucose deficiency co-treated with Particulate Matter] results in decreased expression of RIGI mRNA (PMID 33729688)
- [Ovalbumin affects the susceptibility to Particulate Matter] which results in decreased expression of RMDN2 mRNA (PMID 19176365)
- 4-phenylbutyric acid inhibits the reaction [[Air Pollutants results in increased abundance of Particulate Matter] which results in decreased expression of RMDN3 protein] (PMID 39442789)
- [Air Pollutants results in increased abundance of Particulate Matter] which results in decreased expression of RMDN3 protein (PMID 39442789)
- [dan-shen root extract co-treated with Andrographis paniculata extract] inhibits the reaction [[Oxygen deficiency co-treated with Blood Glucose deficiency co-treated with Particulate Matter] results in decreased expression of RN7SL1 mRNA] (PMID 33729688)
- [Oxygen deficiency co-treated with Blood Glucose deficiency co-treated with Particulate Matter] results in decreased expression of RN7SL1 mRNA (PMID 33729688)
- [Air Pollutants results in increased abundance of Particulate Matter] which results in decreased expression of RNASEL mRNA (PMID 28106813)
- [Oxygen deficiency co-treated with Blood Glucose deficiency co-treated with Particulate Matter] results in increased expression of RND1 mRNA (PMID 33729688)
- [Air Pollutants results in increased abundance of Particulate Matter] which results in increased expression of RNF11 mRNA (PMID 28106813)
- [Oxygen deficiency co-treated with Blood Glucose deficiency co-treated with Particulate Matter] results in decreased expression of RNF207 mRNA (PMID 33729688)
- [dan-shen root extract co-treated with Andrographis paniculata extract] inhibits the reaction [[Oxygen deficiency co-treated with Blood Glucose deficiency co-treated with Particulate Matter] results in decreased expression of RNF213 mRNA] (PMID 33729688)
- [Oxygen deficiency co-treated with Blood Glucose deficiency co-treated with Particulate Matter] results in decreased expression of RNF213 mRNA (PMID 33729688)
- [Air Pollutants results in increased abundance of Particulate Matter] which results in decreased expression of RNF24 mRNA (PMID 28106813)
- [Air Pollutants results in increased abundance of Particulate Matter] which results in increased expression of RP2 mRNA (PMID 28106813)
- [Air Pollutants results in increased abundance of Particulate Matter] which results in decreased expression of RPL17-PS16 mRNA (PMID 28106813)
- [Air Pollutants results in increased abundance of Particulate Matter] which results in increased expression of RPL19L1 mRNA (PMID 28106813)
- [Air Pollutants results in increased abundance of Particulate Matter] which results in increased expression of RPL37A mRNA (PMID 28106813)
- [Oxygen deficiency co-treated with Blood Glucose deficiency co-treated with Particulate Matter] results in increased expression of RPP38 mRNA (PMID 33729688)
- [Air Pollutants results in increased abundance of Particulate Matter] which results in decreased expression of RPRML mRNA (PMID 28106813)
- [Oxygen deficiency co-treated with Blood Glucose deficiency co-treated with Particulate Matter] results in decreased expression of RRAGD mRNA (PMID 33729688)
- [Oxygen deficiency co-treated with Blood Glucose deficiency co-treated with Particulate Matter] results in increased expression of RRP12 mRNA (PMID 33729688)
- [dan-shen root extract co-treated with Andrographis paniculata extract] inhibits the reaction [[Oxygen deficiency co-treated with Blood Glucose deficiency co-treated with Particulate Matter] results in decreased expression of RSAD2 mRNA] (PMID 33729688)
- [Oxygen deficiency co-treated with Blood Glucose deficiency co-treated with Particulate Matter] results in decreased expression of RSAD2 mRNA (PMID 33729688)
- [Air Pollutants results in increased abundance of Particulate Matter] which results in decreased expression of RT1-CL mRNA (PMID 28106813)
- [Air Pollutants results in increased abundance of Particulate Matter] which results in decreased expression of RT1-S2 mRNA (PMID 28106813)
- [dan-shen root extract co-treated with Andrographis paniculata extract] inhibits the reaction [[Oxygen deficiency co-treated with Blood Glucose deficiency co-treated with Particulate Matter] results in decreased expression of RT1-S3 mRNA] (PMID 33729688)
- [Oxygen deficiency co-treated with Blood Glucose deficiency co-treated with Particulate Matter] results in decreased expression of RT1-S3 mRNA (PMID 33729688)
- [Air Pollutants results in increased abundance of Particulate Matter] which results in decreased expression of RT1-T24-1 mRNA (PMID 28106813)
- [dan-shen root extract co-treated with Andrographis paniculata extract] inhibits the reaction [[Oxygen deficiency co-treated with Blood Glucose deficiency co-treated with Particulate Matter] results in decreased expression of RTP4 mRNA] (PMID 33729688)
- [Oxygen deficiency co-treated with Blood Glucose deficiency co-treated with Particulate Matter] results in decreased expression of RTP4 mRNA (PMID 33729688)
- [Oxygen deficiency co-treated with Blood Glucose deficiency co-treated with Particulate Matter] results in increased expression of RUBCNL mRNA (PMID 33729688)
- [Oxygen deficiency co-treated with Blood Glucose deficiency co-treated with Particulate Matter] results in increased expression of RUFY4 mRNA (PMID 33729688)
- [Oxygen deficiency co-treated with Blood Glucose deficiency co-treated with Particulate Matter] results in increased expression of RUNX1 mRNA (PMID 33729688)
- [Oxygen deficiency co-treated with Blood Glucose deficiency co-treated with Particulate Matter] results in decreased expression of RXRG mRNA (PMID 33729688)
- [Air Pollutants results in increased abundance of Particulate Matter] which results in decreased expression of S100A8 mRNA (PMID 33194559)
- [Air Pollutants results in increased abundance of Particulate Matter] which results in increased expression of S100A8 mRNA (PMID 28106813)
- [Oxygen deficiency co-treated with Blood Glucose deficiency co-treated with Particulate Matter] results in increased expression of S100A8 mRNA (PMID 33729688)
- [Air Pollutants results in increased abundance of Particulate Matter] which results in decreased expression of S100A9 mRNA (PMID 33194559)
- [Oxygen deficiency co-treated with Blood Glucose deficiency co-treated with Particulate Matter] results in increased expression of S100A9 mRNA (PMID 33729688)
- [Oxygen deficiency co-treated with Blood Glucose deficiency co-treated with Particulate Matter] results in increased expression of S1PR4 mRNA (PMID 33729688)
- [dan-shen root extract co-treated with Andrographis paniculata extract] inhibits the reaction [[Oxygen deficiency co-treated with Blood Glucose deficiency co-treated with Particulate Matter] results in decreased expression of SAMD9 mRNA] (PMID 33729688)
- [Oxygen deficiency co-treated with Blood Glucose deficiency co-treated with Particulate Matter] results in decreased expression of SAMD9 mRNA (PMID 33729688)
- [Oxygen deficiency co-treated with Blood Glucose deficiency co-treated with Particulate Matter] results in decreased expression of SCARA5 mRNA (PMID 33729688)
- [Ovalbumin affects the susceptibility to Particulate Matter] which results in increased expression of SCD1 mRNA (PMID 19176365)
- [Air Pollutants results in increased abundance of [Particulate Matter co-treated with Ozone]] which results in increased expression of SCGB1A1 protein (PMID 36423397)
- [Air Pollutants results in increased abundance of Particulate Matter] which results in increased expression of SCGB3A1 mRNA (PMID 28106813)
- [Oxygen deficiency co-treated with Blood Glucose deficiency co-treated with Particulate Matter] results in increased expression of SCIMP mRNA (PMID 33729688)
- [Air Pollutants results in increased abundance of Particulate Matter] which results in increased expression of SCIN mRNA (PMID 28106813)
- [Oxygen deficiency co-treated with Blood Glucose deficiency co-treated with Particulate Matter] results in decreased expression of SCN4B mRNA (PMID 33729688)
- [Oxygen deficiency co-treated with Blood Glucose deficiency co-treated with Particulate Matter] results in decreased expression of SCOC mRNA (PMID 33729688)
- [Oxygen deficiency co-treated with Blood Glucose deficiency co-treated with Particulate Matter] results in increased expression of SDC1 mRNA (PMID 33729688)
- [Oxygen deficiency co-treated with Blood Glucose deficiency co-treated with Particulate Matter] results in increased expression of SDC4 mRNA (PMID 33729688)
- [Oxygen deficiency co-treated with Blood Glucose deficiency co-treated with Particulate Matter] results in decreased expression of SELENOP mRNA (PMID 33729688)
- [Oxygen deficiency co-treated with Blood Glucose deficiency co-treated with Particulate Matter] results in increased expression of SELL mRNA (PMID 33729688)
- [Oxygen deficiency co-treated with Blood Glucose deficiency co-treated with Particulate Matter] results in increased expression of SELP mRNA (PMID 33729688)
